MNXR181845: aldehyde dehydrogenase [NAD(P)+]

Reaction: tetradecanal (MNXM13002) + NADP(+) (MNXM5) + H2O (WATER) = 2 H(+) (MNXM1) + tetradecanoate (MNXM314) + NADPH (MNXM738702)
Mass and charge balanced.
Compounds:
- tetradecanal (MNXM13002; chebi:84067), C14H28O, charge 0, SMILES CCCCCCCCCCCCCC=O
- NADP(+) (MNXM5; chebi:58349), C21H25N7O17P3, charge -3, SMILES NC(=O)C1=CC=C[N+]([C@@H]2O[C@H](COP(=O)([O-])OP(=O)([O-])OC[C@H]3O[C@@H](N4C=NC5=C4N=CN=C5N)[C@H](OP(=O)([O-])[O-])[C@@H]3O)[C@@H](O)[C@H]2O)=C1
- H2O (WATER; mnx:WATER), H2O, charge 0, SMILES [H]O[H]
- H(+) (MNXM1; mnx:PROTON), H, charge 1, SMILES [H+]
- tetradecanoate (MNXM314; chebi:30807), C14H27O2, charge -1, SMILES CCCCCCCCCCCCCC(=O)[O-]
- NADPH (MNXM738702; chebi:57783), C21H26N7O17P3, charge -4, SMILES NC(=O)C1=CN([C@@H]2O[C@H](COP(=O)([O-])OP(=O)([O-])OC[C@H]3O[C@@H](N4C=NC5=C4N=CN=C5N)[C@H](OP(=O)([O-])[O-])[C@@H]3O)[C@@H](O)[C@H]2O)C=CC1
EC numbers: 1.2.1.5 (aldehyde dehydrogenase [NAD(P)(+)])

The same reaction in each source database:
- ModelSEED rxn36531 (aldehyde dehydrogenase [NAD(P)+]; ALDEHYDE-DEHYDROGENASE-NADORNOP+-RXN.c.metaexp.CPD-7836_CPD-7886_NADP_NADPH; ALDH; aldehyde:NAD(P)+ oxidoreductase): H2O + NADP + tetradecanal = NADPH + 2 H+ + Myristic acid
